D-hexopyranose 6-phosphate(2-) (Homo sapiens): relations recorded in HumanCyc
Pathway Commons derived these pairs by rule from the database's reactions. Any PMIDs belong to those reactions, and may not test the pair.

D-hexopyranose 6-phosphate(2-) is produced from D-hexose.